Drug group: Talazoparib
KEGG drug group DG01865

Class
* Antineoplastic
* DG02942  PARP inhibitor

Members
* D10732  Talazoparib (USAN/INN)
* D10733  Talazoparib tosylate (USAN); Talazoparib tosilate (JAN)  <JP/US>

Comment
* ATC code: L01XK04
